Glycosphingolipid biosynthesis - ganglio series
Organism: Homo sapiens
Source: KEGG-PC, pathway

Members (12):
A8K7N4, B3GALT4, B4GALNT1, GLB1, HEXA, ST3GAL1, ST3GAL5, ST6GALNAC3, ST6GALNAC5, ST6GALNAC6, ST8SIA1, ST8SIA5